Glycolysis in Burkholderia multivorans (strain ATCC 17616 / 249)

Class: Carbohydrate degradation

Sub-pathway: D-glyceraldehyde 3-phosphate and glycerone phosphate from D-glucose
Step 2 of 4: Glucose-6-phosphate isomerase, gene pgi (Bmul_1357), UniProt A9AJR8, EC 5.3.1.9
  alpha-D-glucose 6-phosphate = beta-D-fructose 6-phosphate [RHEA:11816]
  Location: Cytoplasm
  Function: Catalyzes the reversible isomerization of glucose-6-phosphate to fructose-6-phosphate.
  Evidence for the pathway: by sequence model

Sub-pathway: pyruvate from D-glyceraldehyde 3-phosphate
Step 4 of 5: Enolase, gene eno (Bmul_1163), UniProt A9AGW2, EC 4.2.1.11
  (2R)-2-phosphoglycerate = phosphoenolpyruvate + H2O [RHEA:10164]
  Cofactors: Mg(2+)
  Location: Cytoplasm. Secreted. Cell surface
  Function: Catalyzes the reversible conversion of 2-phosphoglycerate (2-PG) into phosphoenolpyruvate (PEP). It is essential for the degradation of carbohydrates via glycolysis.
  Evidence for the pathway: by sequence model
